a 2-[(3S,4R,5R)-3,4,5,6-tetrahydroxy-2-oxohexylidene]amine (cpd45160) in ModelSEED biochemistry

formula C7H13NO5R, charge 1; SMILES *C[NH2+]CC(=O)C(=O)[C@H](O)[C@H](O)CO

MetaCyc CPD-25245

Formed in:
- O2 + an N-(1-deoxy-D-fructos-1-yl)amine <=> H2O2 + a 2-[(3S,4R,5R)-3,4,5,6-tetrahydroxy-2-oxohexylidene]amine (rxn59049)
Consumed in:
- H2O + a 2-[(3S,4R,5R)-3,4,5,6-tetrahydroxy-2-oxohexylidene]amine <=> D-glucosone + Primary-Amines (rxn59965)